Organism: Escherichia coli O6:K15:H31 (strain 536 / UPEC)

Sub-pathway: phosphatidylglycerol from CDP-diacylglycerol
Step 1 of 2: CDP-diacylglycerol--glycerol-3-phosphate 3-phosphatidyltransferase, gene pgsA (ECP_1852), UniProt Q0TGS6, EC 2.7.8.5
  a CDP-1,2-diacyl-sn-glycerol + sn-glycerol 3-phosphate = a 1,2-diacyl-sn-glycero-3-phospho-(1'-sn-glycero-3'-phosphate) + CMP + H(+) [RHEA:12593]
  Location: Cell inner membrane; Multi-pass membrane protein
  Evidence for the pathway: by sequence model

Pathway: phosphatidylglycerol biosynthesis (phospholipid metabolism) in Escherichia coli O6:K15:H31 (strain 536 / UPEC).
